Reaction class: C1y-C2b:C1y-*:C1b+C1z-C1b+C2c; C1z-C2c:C1y-*:C1a+C1a+C1y-C1a+C1a+C2b
KEGG reaction class RC02385 (atom-type changes at the reaction centre, the different atoms and the matched atoms)

Substrate-product pairs
  Dimethylallyl diphosphate / Chrysanthemyl diphosphate

Reactions
  2 Dimethylallyl diphosphate <=> Diphosphate + Chrysanthemyl diphosphate (R08948)
